Ferroptosis signaling pathway
Lipid Metabolism and Ferroptosis. Ji-Yoon Lee, et al. Biology (Basel). 2021 Mar;10(3):184. PMC8000263, F1

The ferroptosis signaling pathway. Polyunsaturated fatty acids (PUFAs) in membrane phospholipids undergo lipid peroxidation, which directly destroys the cellular membrane, thereby causing necrotic cell death via ferroptosis. Glutathione Peroxidase 4 (GPX4) reduces lipid peroxide to lipid alcohol by oxidizing glutathione (GSH), thereby protecting cells from ferroptosis under normal conditions. Inactivation of GPX4 or depletion of GSH therefore leads to massive lipid peroxidation and induces ferroptosis. Ferroptosis-inducing compounds (FINs) are categorized into two main groups: those that inhibit system xc−, thereby depleting GSH levels (class I FINs), and those that directly inhibit GPX4 (class II FINs). Among various membrane phospholipids, arachidonic acid (AA)- and adrenic acid (AdA)-containing phosphatidylethanolamine (PE) and phosphatidylcholine (PC) are the primary targets for lipid peroxidation. Acyl-CoA synthetase long-chain family member 4 (ACSL4) links free PUFAs to CoA, generating fatty acyl-CoA esters, which are eventually incorporated into PC/PE by lysophosphatidylcholine acyltransferase 3 (LPCAT3). PE-AA and PE-AdA can be oxidized by lipoxygenases (LOXs). LOX might require phosphatidylethanolamine-binding protein 1 (PEBP1) to induce lipid peroxidation on the membrane. In addition, other oxygenases, such as NADPH oxidases (NOXs) and cytochrome P450 oxidoreductase (POR), are known to contribute to lipid peroxidation. Lipid peroxidation is also mediated by nonenzymatic autoxidation, which is suggested to be the ultimate driver of ferroptotic cell death. In contrast, NO• reacts with lipid peroxyradicals, thereby attenuating lipid peroxidation and ferroptosis.

Candidate Homo sapiens genes, from OCR of the figure and alias matching: ADA, ACSL4, POR, LPCAT3, PEBP1, GPX4
Candidate Mus musculus genes, from OCR of the figure and alias matching: Ada, Acsl4, Por, Lpcat3, Pebp1, Gpx4
